Quiescent and/or self-renewing stem cells display low levels of ROS due to their basal metabolism associated to an efficient antioxidant machinery
The Roles of ROS in Cancer Heterogeneity and Therapy. Paulo Luiz de Sá Junior, et al. Oxid Med Cell Longev. 2017;2017:2467940. PMC5662836, F1

Quiescent and/or self-renewing stem cells display low levels of ROS due to their basal metabolism associated to an efficient antioxidant machinery. ROS can result from increased metabolism associated with dysfunctional mitochondria, oncogene activation, or cytokine/growth factor signaling that triggers ROS-producing enzymes: NADPH oxidases, cycloxygenases (COX), and lipoxygenases (LOX). ROS-induced Wnt/β-catenin signal in cancer stem-like cells. The exposure to oxidative stress activates Wnt pathway and upregulates c-Myc. In CSCs, c-Myc expression level varies from cell-to-cell contributing to cancer heterogeneity. Wnt activate downstream signaling molecules that promote the stabilization and accumulation of the β-catenin in the nucleus and leading to EMT, a hallmark of cancer.

Possible Homo sapiens genes, matched automatically to the figure's text: MYC, WNT1, WNT2, WNT2B, WNT3, WNT3A, WNT4, WNT6, WNT7A, WNT7B, WNT8A, WNT8B, WNT9A, WNT9B, WNT10A, WNT10B, WNT11, WNT16, WNT5A, WNT5B, ITK, SLC22A3, LOX, ANGPT1, ANGPT2, ANGPT4, AREG, BDNF, CSF1, EFNA1, EFNA2, EFNA3, EFNA4, EFNA5, EGF, EREG, FGF1, FGF10, FGF16, FGF17, FGF18, FGF19, FGF2, FGF20, FGF21, FGF22, FGF23, FGF3, FGF4, FGF5, FGF6, FGF7, FGF8, FGF9, FLT3LG, HGF, IGF1, IGF2, INS, KITLG, NGF, NTF3, NTF4, PDGFA, PDGFB, PDGFC, PDGFD, PGF, TGFA, VEGFA, VEGFB, VEGFC, VEGFD, GABPA, NFE2L2, CYBA, CYBB, DUOX1, DUOX2, NCF1, NCF2, NCF4, NOX1, NOX3, NOX4, NOX5, RAC1, DECR1, COX8A, CPOX, COX5A, COX5B, COX6C, COX7C, COX4I1, COX4I2, COX6A1, COX6A2, COX6B1, COX6B2, COX7A1, COX7A2, COX7B, COX7B2, COX8C
